L-cysteinyl-[protein] (cpd41809) in ModelSEED biochemistry

Formed in:
- H2O + S-hexadecanoyl-L-cysteinyl-[protein] <=> H+ + Palmitate + L-cysteinyl-[protein] (rxn49267)
- ATP + Donor-H2 + S-sulfanyl-L-cysteinyl-[protein] + uridine(34) in tRNA <=> PPi + AMP + H+ + Sulfur-Acceptors + L-cysteinyl-[protein] + 2-thiouridine(34) in tRNA (rxn52389)
- ATP + Donor-H2 + S-sulfanyl-L-cysteinyl-[protein] + 5-taurinomethyluridine(34) in tRNA <=> PPi + AMP + H+ + Sulfur-Acceptors + L-cysteinyl-[protein] + 5-taurinomethyl-2-thiouridine(34) in tRNA (rxn52391)
- H2O + S-(1-hydroxy-2-oxopropyl)-L-cysteinyl-[protein] <=> H+ + Lactate + L-cysteinyl-[protein] (rxn52818)
- thioredoxin-dithiol + S-sulfanyl-L-cysteinyl-[protein] <=> H+ + H2S + trdox + L-cysteinyl-[protein] (rxn54071)
- H2O + S-(1-hydroxy-2-oxoethyl)-L-cysteinyl-[protein] <=> H+ + Glycolate + L-cysteinyl-[protein] (rxn54241)
- H2O + S-(ADP-D-ribosyl)-L-cysteinyl-[protein] <=> ADPribose + L-cysteinyl-[protein] (rxn54433)
Consumed in:
- Farnesyldiphosphate + L-cysteinyl-[protein] <=> PPi + S-(2E,6E)-farnesyl-L-cysteinyl-[protein] (rxn48827)
- ATP + Carboxylic acid + L-cysteinyl-[protein] <=> PPi + AMP + S-(long-chain fatty acyl)-L-cysteinyl-[protein] (rxn49328)
- geranylgeranyl diphosphate + L-cysteinyl-[protein] <=> PPi + S-geranylgeranyl-L-cysteinyl-[protein] (rxn49396)
- L-cysteinyl-[protein] + a 6-O-methyl-2'-deoxyguanosine in DNA <=> S-methyl-L-cysteinyl-[protein] + a 2'-deoxyguanosine in DNA (rxn49587)
- Palmitoyl-CoA + L-cysteinyl-[protein] <=> CoA + S-hexadecanoyl-L-cysteinyl-[protein] (rxn50535)
- L-cysteinyl-[protein] + a 4-O-methyl-thymidine in DNA <=> S-methyl-L-cysteinyl-[protein] + a thymidine in DNA (rxn53497)
- Mercaptopyruvate + L-cysteinyl-[protein] <=> Pyruvate + S-sulfanyl-L-cysteinyl-[protein] (rxn54070)
- L-cysteinyl-[protein] + (2'-deoxyribonucleoside 5'-methylphosphotriester)-DNA <=> H+ + S-methyl-L-cysteinyl-[protein] + 2'-deoxyribonucleotide-DNA (rxn54075)
- NAD + L-cysteinyl-[protein] <=> H+ + Nicotinamide + S-(ADP-D-ribosyl)-L-cysteinyl-[protein] (rxn54131)
- 2-Oxopropanal + L-cysteinyl-[protein] <=> S-(1-hydroxy-2-oxopropyl)-L-cysteinyl-[protein] (rxn54238)
- Glyoxal + L-cysteinyl-[protein] <=> S-(1-hydroxy-2-oxoethyl)-L-cysteinyl-[protein] (rxn54244)
- Fumarate + L-cysteinyl-[protein] <=> S-(2-succinyl)-L-cysteinyl-[protein] (rxn54674)
- Myristoyl-CoA + L-cysteinyl-[protein] <=> CoA + S-tetradecanoyl-L-cysteinyl-[protein] (rxn54721)
- strcoa + L-cysteinyl-[protein] <=> CoA + S-octadecanoyl-L-cysteinyl-[protein] (rxn54722)
- Oleoyl-CoA + L-cysteinyl-[protein] <=> CoA + S-(9Z-octadecenoyl)-L-cysteinyl-[protein] (rxn54723)
- Arachidonyl-CoA + L-cysteinyl-[protein] <=> CoA + S-(5Z,8Z,11Z,14Z-eicosatetraenoyl)-L-cysteinyl-[protein] (rxn54724)
- Itaconate + L-cysteinyl-[protein] <=> S-(2,3-dicarboxypropyl)-L-cysteinyl-[protein] (rxn54974)
- 2-Oxopropanal + L-Arginyl-protein + L-cysteinyl-[protein] <=> 2 H2O + H+ + N(5)-[4-(S-L-cysteinyl-[protein])-5-methyl-1H-imidazol-2-yl]-L-ornithinyl-[protein] (rxn55006)
- 8-nitro-cGMP + L-cysteinyl-[protein] <=> H+ + Nitrite + S-(guanosine 3',5'-cyclic phosphate)-L-cysteinyl-[protein] (rxn55007)
- an acyl-CoA + L-cysteinyl-[protein] <=> CoA + an S-acyl-L-cysteinyl-[protein] (rxn55452)
- S-Adenosyl-L-methionine + L-cysteinyl-[protein] <=> S-Adenosyl-homocysteine + H+ + S-methyl-L-cysteinyl-[protein] (rxn56109)
- L-cysteinyl-[protein] + S-nitroso-L-cysteinyl-[GAPDH] <=> L-cysteinyl-[GAPDH] + S-nitroso-L-cysteinyl-[protein] (rxn56142)
- Lipid hydroperoxide + L-cysteinyl-[protein] <=> Alcohol + S-hydroxy-L-cysteinyl-[protein] (rxn56245)
- L-cysteinyl-[protein] + S-nitroso-L-cysteinyl-[NO transferase protein] <=> S-nitroso-L-cysteinyl-[protein] + L-cysteinyl-[NO transferase protein] (rxn56251)